Chromium
Homo, Comparative Toxicogenomics Database, MeSH D002857

Chromium affects the expression of protein:
- LEP (PMID 17403270)
